ATR (ATR checkpoint kinase)
Homo sapiens, PhosphoSitePlus kinase-substrate dataset

Notation: residue and position, then seven residues on each side, with modifiable residues in lower case

Substrates (77):
- AKAP12 (A-kinase anchoring protein 12): S732 TDGILAGsQEHDPGQ (in vivo)
- APBB1 (amyloid beta precursor protein binding family B member 1): S228 DSSWATLsQGSPSYG (in vivo)
- ATM (ATM serine/threonine kinase): S1981 sLAFEEGsQSTtIss (in vivo and in vitro)
- ATR (ATR checkpoint kinase): T1989 LCFPENEtPPEGkNM in FAT (in vivo and in vitro)
- ATRIP (ATR interacting protein): S68 EELDTLAsQALsQCP (in vivo and in vitro); S72 TLAsQALsQCPAAAR (in vivo and in vitro)
- BLM (BLM RecQ like helicase): T99 NAPAGQEtQRGGSkS in BLM_N (in vitro); T122 PKEVVCTtQNtPtVk in BLM_N (in vitro)
- BORA (BORA aurora kinase A activator): T501 QMDsGYNtQNCGSNI (in vivo)
- BRCA1 (BRCA1 DNA repair associated): S1280 QVILAkAsQEHHLsE (in vitro); S1524 LQNRNYPsQEELIKV (in vivo); S1423 AVLEQHGsQPSNSYP (in vivo and in vitro); S1143 PMGSSHAsQVCSETP (in vitro); S1457 SEKAVLTsQKsSEYP (in vivo)
- CCAR2 (cell cycle and apoptosis regulator 2): T454 AAEAAPPtQEAQGET in DBC1 (in vivo)
- CCDC82 (coiled-coil domain containing 82): S154 DDQEKHLsQEDNDLN in DUF4196 (in vivo)
- CDKN2A (cyclin dependent kinase inhibitor 2A): S7 _MEPAAGssMEPSAD (in vivo); S152 IDAAEGPsDIPD___ (in vivo); S140 AAGGTrGsNHARIDA in Ank_2 (in vivo); S8 MEPAAGssMEPSADW (in vivo)
- CEP164 (centrosomal protein 164): S186 LGELMLPsQGLKTSA (in vivo and in vitro)
- CHEK1 (checkpoint kinase 1): S317 ENVkYsssQPEPRTG (in vivo and in vitro); S345 LVQGIsFsQPtCPDH (in vivo and in vitro); S296 GFskHIQsNLDFsPV (in vitro)
- CHEK2 (checkpoint kinase 2): T68 SsLEtVstQELYsIP (in vivo and in vitro)
- CHTF18 (chromosome transmission fidelity factor 18): S74 PAAsVGssQGGARKR (in vivo)
- CNOT2 (CCR4-NOT transcription complex subunit 2): S101 PQLNRsLsQGtQLPs (in vivo)
- CREB1 (cAMP responsive element binding protein 1): S107 sVDsVtDsQKRREIL in pKID (in vivo and in vitro)
- CUX1 (cut like homeobox 1): S1357 ADtEEPKsQGEAERE (in vivo)
- DAXX (death domain associated protein): S424 EGPsGMAsQGCPsAS (in vivo)
- DBF4 (DBF4-CDC7 kinase regulatory subunit): S502 FSTDNSGsQPKQKsD (in vivo and in vitro); T449 DDIRQNFtQLPLHkN (in vivo and in vitro); S539 GLItINSsQEHLTVQ (in vivo and in vitro)
- DCK (deoxycytidine kinase): S74 EFEELtMsQkNGGNV in dNK (in vitro)
- DCLRE1C (DNA cross-link repair 1C): S645 NLSTNADsQsssDFE (in vivo); S516 SSTVAGGsQsPKLFS (in vivo)
- E2F1 (E2F transcription factor 1): S31 ALRLLDSsQIVIISA (in vitro)
- EWSR1 (EWS RNA binding protein 1): T79 QPPTGYTtPTAPQAY (in vivo)
- FANCA (FA complementation group A): S1449 AAPDADLsQEPHLF_ (in vivo and in vitro)
- FANCD2 (FA complementation group D2): S717 KDGGPVTsQESGQkL in FancD2 (in vivo and in vitro); T691 yGLEEYDtQDGIAIN in FancD2 (in vivo and in vitro); T596 RsEsPsLtQERANLS in FancD2 (in vitro); T608 NLSDEQCtQVTSLLQ in FancD2 (in vitro)
- FANCI (FA complementation group I): S565 CsQSLSVsQVHVDVH in FANCI_HD2 (in vitro); S559 SLSSsQCsQSLSVsQ in FANCI_HD2 (in vitro); S556 VLGSLSSsQCsQSLS in FANCI_HD2 (in vitro)
- FANCM (FA complementation group M): S1045 LSHSAVNsQQNLELN (in vivo)
- FARSA (phenylalanyl-tRNA synthetase subunit alpha): S301 QRVkRtHsQGGyGsQ in tRNA-synt_2d (in vivo)
- GINS2 (GINS complex subunit 2): S182 QPLEstQsQDF____ (in vivo)
- GPS1 (G protein pathway suppressor 1): S474 ksPPREGsQGELtPA (in vivo)
- HUWE1 (HECT, UBA and WWE domain containing E3 ubiquitin protein ligase 1): S2391 DEAPsNLsQAstLQA (in vivo)
- IRS1 (insulin receptor substrate 1): S270 EFRPRsKsQSssNCs (in vivo)
- KAT2B (lysine acetyltransferase 2B): S264 YWHLEAPsQRRLRsP in PCAF_N (in vivo)
- KIFC1 (kinesin family member C1): S26 RPLIkAPsQLPLsGs (in vivo)
- KMT2A (lysine methyltransferase 2A): S516 VHPPLPIsQsPENES (in vivo and in vitro)
- MARCKSL1 (MARCKS like 1): S71 AIEPAPPsQGAEAKG in MARCKS (in vivo)
- MCC (MCC regulator of Wnt signaling pathway): S120 LRsELsQsQHEVNED (in vivo); S118 SELRsELsQsQHEVN (in vivo)
- MCM2 (minichromosome maintenance complex component 2): S108 DVEELtAsQREAAER in MCM2_N (in vivo and in vitro)
- MCM3 (minichromosome maintenance complex component 3): S728 HtPKtADsQETkEsQ (in vivo, mouse kinase); S535 ATDDPNFsQEDQQDT (in vitro)
- MCPH1 (microcephalin 1): S322 QKQAAGMsQETFEEk in Microcephalin (in vitro)
- MDC1 (mediator of DNA damage checkpoint 1): S513 PGIHLERsQAsTtVD (in vivo)
- MDM2 (MDM2 proto-oncogene): S407 SSSIIyssQEDVKEF (in vivo and in vitro)
- NBN (nibrin): S343 TtPGPsLsQGVsVDE (in vivo and in vitro); S615 VPEssKIsQENEIGK (in vivo)
- NPM1 (nucleophosmin 1): S125 AVEEDAEsEDEEEED (in vitro)
- PARP1 (poly(ADP-ribose) polymerase 1): S179 FRPEYsAsQLkGFsL in zf-PARP (in vivo and in vitro)
- PELP1 (proline, glutamate and leucine rich protein 1): S1033 LAPEALPsQGEVERE (in vivo)
- PHF14 (PHD finger protein 14): S294 tNDsLtLsQsKsNED (in vivo)
- POLH (DNA polymerase eta): S601 EMDLAHNsQSMHASS (in vivo and in vitro)
- PRKDC (protein kinase, DNA-activated, catalytic subunit): T2609 LtPMFVEtQAsQGtL in DNAPKcs_CC5 (in vivo); T2647 QQHDFtLtQTADGRs in DNAPKcs_CC5 (in vivo); S2612 MFVEtQAsQGtLQtR in DNAPKcs_CC5 (in vivo)
- RAD17 (RAD17 checkpoint clamp loader component): S646 ETWSLPLsQNSASEL (in vivo and in vitro); S656 SASELPAsQPQPFSA (in vivo and in vitro)
- RASSF1 (Ras association domain family member 1): S131 EWETPDLsQAEIEQK (in vivo)
- RBBP8 (RB binding protein 8, endonuclease): T859 WEVGFPStQTCMERG in SAE2 (in vivo and in vitro)
- RPA2 (replication protein A2): S72 RIGNVEIsQVTIVGI (in vitro); S174 MVLSkANsQPSAGRA in RPA_C (in vitro); S33 GFGsPAPsQAEkkSR (in vivo and in vitro); T21 yGGAGGYtQsPGGFG (in vitro); S52 HIVPCTIsQLLSATL (in vitro)
- SARS1 (seryl-tRNA synthetase 1): S241 MQEVAQLsQFDEELy (in vivo and in vitro); S101 ALANLkVsQIKKVRL in Seryl_tRNA_N (in vivo and in vitro)
- SIAH1 (siah E3 ubiquitin protein ligase 1): S19 GtSkCPPsQRVPALT (in vivo)
- SIRT7 (sirtuin 7): S134 TLLQkGRsVsAADLS in SIR2 (in vivo); S136 LQkGRsVsAADLSEA in SIR2 (in vivo)
- SMARCAL1 (SNF2 related chromatin remodeling annealing helicase 1): S652 RLkSDVLsQLPAkQR in SNF2-rel_dom (in vitro)
- SMARCC2 (SWI/SNF related BAF chromatin remodeling complex subunit C2): S969 PPALPPGsQPIPPTG (in vitro)
- SMC1A (structural maintenance of chromosomes 1A): S957 IsQEEGssQGEDsVs in SMC_N (in vivo); S966 GEDsVsGsQRIssIy in SMC_N (in vivo)
- SP1 (Sp1 transcription factor): S101 DLTATQLsQGANGWQ (in vivo)
- SRPK1 (SRSF protein kinase 1): S408 QNGDSSTsQETDSCT (in vivo); T326 ENPPNKMtQEKLEEs (in vivo)
- SUGP2 (SURP and G-patch domain containing 2): T7 _MAARRItQEtFDAV (in vivo)
- SUN2 (Sad1 and UNC84 domain containing 2): S12 SQRLtRysQGDDDGs (in vivo)
- TP53 (tumor protein p53): S37 NVLsPLPsQAMDDLM in TAD2 (in vitro); S15 PsVEPPLsQEtFsDL in P53_TAD (in vivo and in vitro)
- TP53BP1 (tumor protein p53 binding protein 1): T302 PEPEVLstQEDLFDQ (in vivo); S176 GFGVLELsQsQDVEE (in vivo); S166 GAEDTASsQLGFGVL (in vivo); S452 PGSLPIPsQPQFSHD (in vivo); S831 EPVEQdssQPsLPLV (in vivo); S178 GVLELsQsQDVEENT (in vivo)
- TUT1 (terminal uridylyl transferase 1, U6 snRNA-specific): S750 HEAAQEWsQGEAGKG (in vivo)
- UIMC1 (ubiquitin interaction motif containing 1): S205 sGsWDQSsQPVFENV (in vivo)
- USP28 (ubiquitin specific peptidase 28): S714 ESSTNSSsQDYSTsQ (in vivo); S67 DERVkEPsQDtVATE (in vivo)
- VCP (valosin containing protein): S784 NQGGAGPsQGsGGGt (in vivo)
- WDHD1 (WD repeat and HMG-box DNA binding protein 1): T826 kAAELTAtQVEEEEE (in vivo)
- WRN (WRN RecQ like helicase): S1141 PEKAYSSsQPVISAQ (in vivo)
- XPA (XPA, DNA damage recognition and repair factor): S196 RSLEVWGsQEALEEA (in vivo and in vitro); S173 VKkNPHHsQWGDMKL in XPA_C (in vitro)
- XRCC2 (X-ray repair cross complementing 2): S247 FFSkQDDsQsSNQFS in Rad51 (in vivo)
- XRCC3 (X-ray repair cross complementing 3): S225 PFRCEFDsQASAPRA in Rad51 (in vivo)
- ZDHHC13 (zDHHC palmitoyltransferase 13): S8 MEGPGLGsQCRNHSH (in vivo)
- ZSCAN5A (zinc finger and SCAN domain containing 5A): T422 DVCQKQFtQKSYLKC in zf-met (in vivo)
